Organism: Staphylococcus saprophyticus subsp. saprophyticus (strain ATCC 15305 / DSM 20229 / NCIMB 8711 / NCTC 7292 / S-41)

Sub-pathway: 2-hydroxy-3-oxobutyl phosphate from D-ribulose 5-phosphate
Step 1 of 1: Riboflavin biosynthesis protein RibBA, gene ribBA (SSP0997), UniProt Q49YJ7, EC 4.1.99.12, 3.5.4.25
  D-ribulose 5-phosphate = (2S)-2-hydroxy-3-oxobutyl phosphate + formate + H(+) [RHEA:18457]
  GTP + 4 H2O = 2,5-diamino-6-hydroxy-4-(5-phosphoribosylamino)-pyrimidine + formate + 2 phosphate + 3 H(+) [RHEA:23704]
  Cofactors: Mg(2+), Mn(2+), Zn(2+)
  Function: Catalyzes the conversion of D-ribulose 5-phosphate to formate and 3,4-dihydroxy-2-butanone 4-phosphate.
  Function: Catalyzes the conversion of GTP to 2,5-diamino-6-ribosylamino-4(3H)-pyrimidinone 5'-phosphate (DARP), formate and pyrophosphate.
  Evidence for the pathway: by sequence model

Sub-pathway: 5-amino-6-(D-ribitylamino)uracil from GTP
Step 1 of 4: Riboflavin biosynthesis protein RibBA, gene ribBA (SSP0997), UniProt Q49YJ7, EC 4.1.99.12, 3.5.4.25
  D-ribulose 5-phosphate = (2S)-2-hydroxy-3-oxobutyl phosphate + formate + H(+) [RHEA:18457]
  GTP + 4 H2O = 2,5-diamino-6-hydroxy-4-(5-phosphoribosylamino)-pyrimidine + formate + 2 phosphate + 3 H(+) [RHEA:23704]
  Cofactors: Mg(2+), Mn(2+), Zn(2+)
  Evidence for the pathway: by sequence model

Sub-pathway: riboflavin from 2-hydroxy-3-oxobutyl phosphate and 5-amino-6-(D-ribitylamino)uracil
Step 1 of 2: 6,7-dimethyl-8-ribityllumazine synthase, gene ribH (SSP0998), UniProt Q49YJ6, EC 2.5.1.78
  (2S)-2-hydroxy-3-oxobutyl phosphate + 5-amino-6-(D-ribitylamino)uracil = 6,7-dimethyl-8-(1-D-ribityl)lumazine + phosphate + 2 H2O + H(+) [RHEA:26152]
  Evidence for the pathway: by sequence model

Pathway: riboflavin biosynthesis (cofactor biosynthesis) in Staphylococcus saprophyticus subsp. saprophyticus (strain ATCC 15305 / DSM 20229 / NCIMB 8711 / NCTC 7292 / S-41).
